merestinib
Type: synthetic organic

Targets:
1. AXL receptor tyrosine kinase [AXL] (inhibitor, inhibition; pIC50 8.0; human; PMID 23275061)
2. discoidin domain receptor tyrosine kinase 1 [DDR1] (inhibitor, inhibition; pKd 9.0; human; PMID 23275061)
3. fms related receptor tyrosine kinase 3 [FLT3] (inhibitor, inhibition; pIC50 7.5; human; PMID 23275061)
4. macrophage stimulating 1 receptor [MST1R] (inhibitor, inhibition; pIC50 7.9; human; PMID 23275061)
5. MER proto-oncogene, tyrosine kinase [MERTK] (inhibitor, inhibition; pKd 9.1; human; PMID 23275061)
6. MET proto-oncogene, receptor tyrosine kinase [MET] (inhibitor, inhibition; pKi 8.7; human; PMID 23275061)
7. MET proto-oncogene, receptor tyrosine kinase [MET] (inhibitor, inhibition; pIC50 8.3; human; PMID 23275061)
8. TEK receptor tyrosine kinase [TEK] (inhibitor, inhibition; pIC50 8.4; human; PMID 23275061)
9. tyrosine kinase with immunoglobulin like and EGF like domains 1 [TIE1] (inhibitor, inhibition; pKd 9.1; human; PMID 23275061)